Reaction: N-(sulfonatooxy)alkanimidothioate sulfate-lyase
KEGG reaction R13784

[Equation]
N-(Sulfonatooxy)alkanimidothioate <=> Thiocyanate + Sulfate

[Substrate-product pairs]
- N-(Sulfonatooxy)alkanimidothioate / Thiocyanate (RC03625)

[Pathways]
- Glucosinolate metabolism (map00966)

[Enzymes]
- phenyl-N-(sulfonatooxy)methanimidothioate sulfolyase (EC 4.8.1.7)
- N-(sulfonatooxy)prop-2-enimidothioate sulfolyase (EC 4.8.1.8)

[Orthologs]
- phenyl-N-(sulfonatooxy)methanimidothioate sulfolyase (TFP, K26382)
- N-(sulfonatooxy)prop-2-enimidothioate sulfolyase (TFP, K26383)
